SYNGR3 (Homo sapiens): relations recorded in Comparative Toxicogenomics Database
Gene-to-gene relations here were derived automatically, often by joining two papers through a shared chemical. They need not mean that one gene acts on the other.

SYNGR3 has its expression controlled by NOG [PMID 27188386].
SYNGR3 is affected by (+)-catechin [PMID 24763279]; 17beta-estradiol [PMID 19167446]; 2,3,7,8-tetrachlorodibenzodioxine [PMID 20106945, 21632981]; Enterolactone [PMID 19167446]; N(alpha)-methyl-L-tryptophan [PMID 31054353]; PhIP [PMID 20816883]; Resveratrol [PMID 19167446]; S-(1,2-dichlorovinyl)-L-cysteine [PMID 35811015]; acrylamide [PMID 28959563, 32763439]; aflatoxin B1 [PMID 20106945, 21632981]; all-trans-retinoic acid [PMID 21934132]; aristolochic acid A [PMID 33212167]; atrazine [PMID 22378314]; azoxystrobin [PMID 33512557]; benzo[a]pyrene [PMID 20106945, 21632981, 27901495]; benzo[a]pyrene diol epoxide I [PMID 20382639]; bisphenol F [PMID 31601247]; calcitriol [PMID 21592394]; carbamazepine [PMID 25979313]; coumestrol [PMID 19167446]; cyclosporin A [PMID 21632981, 25562108, 27989131]; dorsomorphin [PMID 27188386]; doxorubicin [PMID 29803840]; entinostat [PMID 27188386]; fulvestrant [PMID 31601247].
SYNGR3 is affected by heroin [PMID 16710320]; ivermectin [PMID 32959892]; lead(0) [PMID 28903495]; lipopolysaccharide [PMID 35811015]; mercury dibromide [PMID 26272509, 27188386]; phenylmercury acetate [PMID 26272509, 27188386]; picoxystrobin [PMID 33512557]; quercetin [PMID 21632981]; sodium arsenite [PMID 34032870]; sodium dodecyl sulfate [PMID 31734321]; sulforaphane [PMID 31838189]; tebufenpyrad [PMID 33512557]; testosterone [PMID 21592394]; thimerosal [PMID 27188386]; tris(2-butoxyethyl) phosphate [PMID 29024780]; valproic acid [PMID 25979313, 29154799]; vorinostat [PMID 27188386].